6-gingerol biosynthesis

Organisms with evidence: Curcuma longa, Zingiber officinale
Source: PlantCyc 17.0

Steps:
1. S-adenosyl-L-methionine + 1-(3,4-dihydroxyphenyl)-5-hydroxy-3-decanone => 6-gingerol + S-adenosyl-L-homocysteine + H+ (EC 2.1.1; RXN-12527)
   enzyme: gingerol synthase [Zingiber officinale], encoded by PKS

Genes (1): PKS

Identifier: PWY-6835
Pathway class: Phenylpropanoid Derivative Biosynthesis
Expected taxonomic range: Zingiberaceae
References: PMID 16890967, 2214812, 10793599, 17683926

Summary:
The sharp flavor of raw ginger is attributed to one of its main constituents called 6-gingerol. It occurs as a yellow oil and can also be crystallized. The spicy flavor typical of cooked ginger is from zingerone. This compound is transformed from 6-gingerol during the process of cooking. Traditional use of ginger as a spice as well as medicinal, includes its effect as an anti-septic [PMID 16422532] and in reducing nausea and migraine [PMID 2214812]. It has been tested for anti-cancer properties in a number of cancers [PMID 10793599], [PMID 17683926]. Though it has been in use for a long time, very little is known about the biosynthesis of gingerol. It is derived from the phenylalanine pathway. The enzymes phenylalanine ammonia lyase, polyketide synthases, p-coumaroyl shikimate transferase, p-coumaroyl quinate transferase, caffeic acid O-methyltransferase, and caffeoyl-CoA O-methyltransferase were evaluated for their potential role in the biosynthesis of gingerol. The crude extracts possessed all these enzymes. However, gingerol synthase could not be isolated and research is actively being pursued to isolate it [PMID 16890967].
